A KEGG ortholog group

This ortholog is anti-sigma-K factor RskA.
KEGG ortholog K29219
Symbol: rskA
